Possible Homo sapiens genes, matched automatically to the figure's text: EGFR, NRG1, NRG2, NRG3, NRG4, SRC, PTEN

Caption: Schematic representation of members of the human epidermal growth factor receptor (HER) family, their natural ligands, interaction with the HER2-targeted therapies trastuzumab, pertuzumab, trastuzumab emtansine (T-DM1), lapatinib, and neratinib, and the downstream consequences of these interactions. Circles on EGFR, HER2, and HER4 represent the active kinase domain; the kinase domain on HER3 is inactive. Ligand binding initiates homo- or heterodimerization of HER family members, leading to intracellular signaling cascades that are dependent on the dimers formed (e.g., PI3K/AKT and MAPK [Ras/MEK/extracellular signal-regulated kinase (ERK)]). HER-family signaling affects multiple cell processes including cell cycle, metabolism/protein synthesis, proliferation, migration, epithelial–mesenchymal transition (EMT), and apoptosis. Trastuzumab inhibits HER2 signaling and can engage in antibody-dependent cell-mediated cytotoxicity (ADCC). Pertuzumab can also mediate ADCC and inhibits HER2 dimer formation, abrogating HER2 intracellular signaling. The trastuzumab-based antibody–drug conjugate T-DM1 maintains the functions of trastuzumab but also delivers a cytotoxic payload (emtansine) on internalization of the receptor/T-DM1 complex. Lapatinib and neratinib are small-molecule tyrosine kinase inhibitors targeting the cytoplasmic ATPase domain of HER family members. This figure is adapted from publications by Roskoski et al. [], Segovia-Mendoza et al. [], Kourie et al. [], Appert-Collin et al. [] and references cited therein; further detail can be found within those publications. Signaling pathway interactions adapted from the KEGG pathway database. AKT, protein kinase B; EGF, epidermal growth factor; EGFR, epidermal growth factor receptor; ERK, extracellular signal-regulated kinase; HB-EGF, heparin-binding EGF-like growth factor; JAK, Janus kinase; MEK, mitogen-activated protein kinase kinase; NRG, neuregulin; PI3K, phosphoinositide 3-kinase; PKC, protein kinase C; PLCγ, phospholipase C-γ; PTEN, phosphatase and tensin homolog; STAT, signal transducer and activator of transcription; TGF, transforming growth factor.
Paper: Preclinical Characteristics of the Irreversible Pan-HER Kinase Inhibitor Neratinib Compared with Lapatinib: Implications for the Treatment of HER2-Positive and HER2-Mutated Breast Cancer. Denis M. Collins, et al. Cancers (Basel). 2019 Jun;11(6):737. PMC6628314, Figure 1
Pathway figure: Preclinical Characteristics of the Irreversible Pan-HER Kinase Inhibitor Neratinib Compared with Lapatinib: Implications for the Treatment of HER2-Positive and HER2-Mutated Breast Cancer.
